# POLR3K
Organism: Homo sapiens
Identifier: Q9Y2Y1
Protein name: DNA-directed RNA polymerase III subunit RPC10

Regulation collected from pathway and interaction resources:
- Signalling regulators without a cited paper, each activates POLR3K: STK17A [Wang]

Intercellular roles and location: intracellular